MNXR200959: nucleoside-diphosphate kinase

Reaction: dZDP (MNXM1129323) + ATP (MNXM3) = dZTP (MNXM1364321) + ADP (MNXM40333)
Mass and charge balanced.
EC numbers: 2.7.4.6 (nucleoside-diphosphate kinase)

The same reaction in each source database:
- KEGG R12853 (nucleoside-diphosphate kinase): dZDP + ATP <=> dZTP + ADP
- MetaCyc RXN-22499: ATP + dZDP => ADP + dZTP
- Rhea 67644: dZDP + ATP = dZTP + ADP
